Argiotoxin 659
KEGG compound C13929

[Properties]
  Formula: C31H53N11O5
  Exact mass: 659.4231
  Mol weight: 659.8232

[Classification]
  Natural toxins > Venoms > Spider venoms > Argiopinins

[Cross-references]
  CAS: 111944-83-3
  PubChem: 854173
  ChEBI: 34542
  NIKKAJI: J2.440.963E
